REX3 (SGD:S000004097)
Organism: Saccharomyces cerevisiae S288C
Type: Gene Ontology causal activity model

Annotated activities:
- REX3 has 3'-5' exonuclease activity [PMID 9396823]
- REX3 has 3'-5'-RNA exonuclease activity [PMID 10716935]
- REX3 acts in U5 snRNA 3'-end processing [PMID 10716935]
- REX3 acts in exonucleolytic trimming to generate mature 3'-end of 5.8S rRNA from tricistronic rRNA transcript (SSU-rRNA, 5.8S rRNA, LSU-rRNA) [PMID 10716935]
- REX3 acts in regulatory ncRNA 3'-end processing [PMID 10716935]
Other statements:
- REX3 (located in cytoplasm) [PMID 14562095]
- REX3 (located in nucleus) [PMID 14562095]
- exonucleolytic trimming to generate mature 3'-end of 5.8S rRNA from tricistronic rRNA transcript (SSU-rRNA, 5.8S rRNA, LSU-rRNA)